De novo biosynthesis of d18:2/16:0 ceramide via incorporation of unsaturated fatty acid precursor
Regulation of mitochondrial ceramide distribution by members of the BCL-2 family. Tejia Zhang, et al. J Lipid Res. 2015 Aug;56(8):1501-1510. PMC4513991, F7

De novo biosynthesis of d18:2/16:0 ceramide via incorporation of unsaturated fatty acid precursor. A: De novo ceramide biosynthetic pathway condenses a free fatty acyl-CoA with serine to produce the unique sphingosine backbone (). B: Generation of d12-d18:2/16:0 ceramide by d14-palmitoleic acid-treated MEFs.
